Automatic matches of the figure's words to Homo sapiens gene names (unchecked): SOX2, AN, PTEN, MDM2, NANOG, BAX, BAD, CDK2
Automatic matches of the figure's words to Mus musculus gene names (unchecked): Sox2, Pten, Mdm2, Nanog, Bax, Bad, Cdk2, 106821731

Caption: An ambivalence model of PI3K/AKT/SOX2 signaling and DNA damage control in various stem cell conditions. The PI3K/AKT signaling pathway is a versatile molecular module that branches into intertwined downstream relays, each of them linked to cognate cell biological outputs such as cell proliferation, anti-apoptosis, and stem cell maintenance. For comprehensiveness, each relay is represented by a select number of key constituents and critical intermediary nodes. In particular, the pluripotency factors SOX2, OCT4, and Nanog are illustrated as mediators of stemness (grey), BAX, BAD, and BIM as examples of apoptosis regulators (green), p21 and CDK2 for cell cycle control (purple), and ARF, MDM2, and p53 as an intermediate relay linked to DNA damage control (yellow). The interplay of these modules is adaptively tailored to physiological requirements and thus varies between individual stem cell conditions. Stem cell dormancy (left) is primarily characterized by self-sustained maintenance signaling and an overall cell cycle arrest that compromises stringent DNA surveillance but facilitates apoptosis as an alternative maintenance strategy for a pristine stem cell pool. Proliferative stem cell settings (center), are characterized by synergist functional effects between PI3K/AKT sustained stemness, cell cycle progression, and anti-apoptosis, that are balanced by counteracting relays (i.e., DNA damage control or pathway inactivation by PTEN). In dysregulated stem cell conditions, e.g., upon transformation (right), the PI3K/AKT axis is often mutationally distorted so that growth and stemness are constitutively enforced. These effects are further exacerbated in cancers where DDR components (mostly p53 and/or ARF) are co-mutated. Here, proliferation is largely uncoupled from counterbalancing control mechanisms.
Paper: SOX2 and p53 Expression Control Converges in PI3K/AKT Signaling with Versatile Implications for Stemness and Cancer. Thorsten Schaefer, et al. Int J Mol Sci. 2020 Jul;21(14):4902. PMC7402325, F3
Pathway figure: An ambivalence model of PI3K/AKT/SOX2 signaling and DNA damage control in various stem cell conditions
